Pathway figure: Transcriptome Sequencing (RNAseq) Enables Utilization of Formalin-Fixed, Paraffin-Embedded Biopsies with Clear Cell Renal Cell Carcinoma for Exploration of Disease Biology and Biomarker Development
Paper: Transcriptome Sequencing (RNAseq) Enables Utilization of Formalin-Fixed, Paraffin-Embedded Biopsies with Clear Cell Renal Cell Carcinoma for Exploration of Disease Biology and Biomarker Development. Oystein Eikrem, et al. PLoS One. 2016;11(2):e0149743. PMC4764764, Fig 4
Possible Homo sapiens genes, matched automatically to the figure's text: NOTCH4, NOTCH3, ERG, JAG2, ETS1, HEYL, HEY1, EFNB2, HEY2, VIM, EPCAM, F5, F3, EDN1, CDH1, TGFB1, KLF5, FN1, TNFAIP6, GRHL2, ZEB1

Caption: Comparison of gene expression data from the FFPE and from the RNAlater® dataset with published results [] and between themselves. F = FFPE samples, R = RNAlater®samples, Numbers = fold change of up-regulation (red) or down-regulation (blue).
